Organism: Homo sapiens

Regulation collected from pathway and interaction resources:
AR (Androgen receptor) regulates transcription of [this gene product] [HTRIdb; PMID 20610535]
E2F4 (Transcription factor E2F4) regulates transcription of [this gene product] [HTRIdb; PMID 17531812]
FOXP3 (Forkhead box protein P3) regulates transcription of [this gene product] [HTRIdb; PMID 20554955]

Intercellular roles and location: intracellular, transmembrane

Target: GOLM2
Identifier: Q6P4E1
Protein name: Protein GOLM2